Ortholog: glycolate dehydrogenase iron-sulfur subunit
KEGG ortholog K11473
Symbol: glcF
EC: 1.1.99.14

## Reactions catalysed
Glycolate + Oxygen <=> Glyoxylate + Hydrogen peroxide (R00475)
Glycolate + Acceptor <=> Glyoxylate + Reduced acceptor (R00476)

## Pathways
Glyoxylate and dicarboxylate metabolism (map00630)
Metabolic pathways (map01100)
Biosynthesis of secondary metabolites (map01110)
Microbial metabolism in diverse environments (map01120)

## Functional classification
Enzymes > 1. Oxidoreductases > 1.1  Acting on the CH-OH group of donors > 1.1.99  With unknown physiological acceptors > 1.1.99.14  glycolate dehydrogenase

## Genes in model organisms
Escherichia coli K-12 MG1655: glcF
Bacillus subtilis subsp. subtilis 168: glcF
Pseudomonas aeruginosa PAO1: glcF
Synechocystis sp. PCC 6803: glcF

## Cross-references
COG: COG0247
GO: 0019154

## References
Lord JM. Glycolate oxidoreductase in Escherichia coli. Biochim Biophys Acta 267:227-37 (1972) PMID:4557653
Pellicer MT et al. glc locus of Escherichia coli: characterization of genes encoding the subunits of glycolate oxidase and the glc regulator protein. J Bacteriol 178:2051-9 (1996) PMID:8606183
